MNXR95141: Acyl-[acyl-carrier-protein] synthetase (n-C14:1)

Reaction: diphosphate (MNXM11) + Cis-tetradec-7-enoyl-[acyl-carrier protein] (n-C14:1) (MNXM162426) + AMP (MNXM728294) = (9E)-tetradecenoic acid (MNXM1364443) + ATP (MNXM3) + acyl carrier protein
Not balanced or not checked.
Compounds:
- diphosphate (MNXM11; chebi:33019), HO7P2, charge -3, SMILES [H]OP(=O)([O-])OP(=O)([O-])[O-]
- Cis-tetradec-7-enoyl-[acyl-carrier protein] (n-C14:1) (MNXM162426; biggM:tdeACP), C14H25OS*, charge 0, SMILES [*]SC(=O)CCCCCCC/C=C/CCCC
- AMP (MNXM728294; chebi:456215), C10H12N5O7P, charge -2, SMILES NC1=NC=NC2=C1N=CN2[C@@H]1O[C@H](COP(=O)([O-])[O-])[C@@H](O)[C@H]1O
- (9E)-tetradecenoic acid (MNXM1364443; chebi:131381), C14H26O2, charge 0, SMILES CCCC/C=C/CCCCCCCC(=O)O
- ATP (MNXM3; chebi:30616), C10H12N5O13P3, charge -4, SMILES NC1=NC=NC2=C1N=CN2[C@@H]1O[C@H](COP(=O)([O-])OP(=O)([O-])OP(=O)([O-])[O-])[C@@H](O)[C@H]1O
- acyl carrier protein (named as in the source reaction)
EC numbers: 6.2.1.20 (long-chain-fatty-acid--[acyl-carrier-protein] ligase)

The same reaction in each source database:
- BiGG AACPS2 (Acyl-[acyl-carrier-protein] synthetase (n-C14:1)): AMP C10H12N5O7P + Diphosphate + Cis-tetradec-7-enoyl-[acyl-carrier protein] (n-C14:1) = Acyl carrier protein + ATP C10H12N5O13P3 + Tetradecenoate (n-C14:1)
